EC 1.2.1.11: aspartate-semialdehyde dehydrogenase (BRENDA) (part 1 of 4)
Synonyms: AFUA_3G06830, ASA dehydrogenase, ASA DH, ASA-DH, ASADH, ASADHD, Asd, ASD enzyme, Asd1, Asd2, AsdA, aspartate beta-semialdehyde dehydrogenase, aspartate semialdehyde dehydrogenase, aspartate-beta-semialdehyde dehydrogenase, aspartate-semialdehyde dehydrogenase, aspartic acid semialdehyde dehydrogenase, aspartic beta-semialdehyde dehydrogenase, aspartic semialdehyde dehydrogenase, aspartyl beta-semialdehyde dehydrogenase, aspartyl semialdehyde dehydrogenase, CNA02450, dehydrogenase, aspartate semialdehyde, ecASADH, hiASADH, L-aspartate-beta-semialdehyde dehydrogenase, L-aspartate-beta-semialdehyde:NADP oxidoreductase (phosphorylating), Rv3708c
BRENDA pathways: threonine metabolism
KEGG pathways: Biosynthesis of secondary metabolites; Cysteine and methionine metabolism; Glycine, serine and threonine metabolism; Lysine biosynthesis; Microbial metabolism in diverse environments
MetaCyc pathways: 3-dehydroquinate biosynthesis II (archaea); L-homoserine biosynthesis; L-lysine biosynthesis I; L-lysine biosynthesis II; L-lysine biosynthesis III; L-lysine biosynthesis VI; L-methionine biosynthesis IV; cremeomycin biosynthesis; dipicolinate biosynthesis; ectoine biosynthesis; grixazone biosynthesis; norspermidine biosynthesis; platensimycin biosynthesis; spermidine biosynthesis II

Shames, S.L.; Ash, D.E.; Wedler, F.C.; Villafranca, J.J. Interaction of aspartate and aspartate-derived antimetabolites with the enzymes of the threonine biosynthetic pathway of Escherichia coli (1984), J. Biol. Chem., 259, 15331-15339.
Organisms: Escherichia coli
Natural substrates and products: L-4-aspartyl phosphate + NADPH <=> L-aspartate 4-semialdehyde + phosphate + NADP+ (synthesis of threonine)
Substrates and products: beta-3-methylaspartyl phosphate + NADPH -> beta-3-methylaspartate 4-semialdehyde + phosphate + NADP+; L-aspartate 4-semialdehyde + phosphate + NADP+ -> L-4-aspartyl phosphate + NADPH
Inhibitors (-): 3-hydroxyaspartic acid

Hegeman, G.D.; Cohen, G.N.; Morgan, R. Aspartic semialdehyde dehydrogenase (Escherichia coli K12) (1970), Methods Enzymol., 17A, 708-713.
Organisms: Escherichia coli
Protein: K-12
Substrates and products: L-aspartate 4-semialdehyde + HasO42- + NADP+ <=> ?; L-aspartate 4-semialdehyde + phosphate + NADP+ -> L-4-aspartyl phosphate + NADPH; maximum velocity with HAsO42- is 0.4 times that with HPO42-
Cofactors: NAD+: 0.1% or less the rate of reaction with NADP+; NADP+
Inhibitors (-): aromatic aldehydes (e.g.: benzaldehyde, weak); Borate; formaldehyde; Glutaraldehyde; iodoacetate; K+; not: chelating agents; N-ethylmaleimide; Na+; NH4+; p-hydroxymercuribenzoate; Tris salts
KM: 0.09 mM for NADP+; 0.2 mM for L-aspartate 4-semialdehyde; 6 mM for HAsO42-; 9 mM for phosphate
Specific activity: 120 µmol/min/mg
Molecular weight: 70000 Da (gel filtration)
pH optimum: 9
Temperature optimum: 25 °C (assay at)
Thermal stability: 50 °C (20 min, crude extract, 20% loss of activity)
Stability: lyophilization of purified or partially purified enzyme, slight loss of activity
Storage: frozen or on ice, after dialysis, 1 month stable
Purification: K-12, using ammonium sulfate precipitation and column chromatography on Sephadex G-200 and DEAE-Sephadex A-50

Cohen, G.N. Aspartate-semialdehyde dehydrogenase from Escherichia coli (1985), Methods Enzymol., 113, 600-602.
Organisms: Escherichia coli
Substrates and products: L-aspartate 4-semialdehyde + phosphate + NADP+ -> L-4-aspartyl phosphate + NADPH
Specific activity: 100-110 µmol/min/mg
Subunits: dimer (2 * 38000, SDS-PAGE)
Molecular weight: 38000 Da (2 * 38000, SDS-PAGE); 77500 Da (ultracentrifugation)
Storage: -20°C, 10 mM potassium phosphate, pH 7.2, 0.1 mM EDTA, 1 mM dithioerythritol, 50% glycerol, 2 months; 4°C, 10 mM potassium phosphate, pH 7.2, 0.1 mM EDTA, 1 mM dithioerythritol, several days

Holland, M.J.; Westhead, E.W. Purification and characterization of aspartic -semialdehyde dehydrogenase from yeast and purification of an isozyme of glyceraldehyde-3-phosphate dehydrogenase (1973), Biochemistry, 12, 2264-2270.
Organisms: Saccharomyces cerevisiae
Natural substrates and products: L-4-aspartyl phosphate + NADPH -> L-aspartate 4-semialdehyde + phosphate + NADP+ (synthesis of threonine)
Substrates and products: L-aspartate 4-semialdehyde + phosphate + NADP+ -> L-4-aspartyl phosphate + NADPH
Cofactors: NADPH
KM: 0.036 mM for NADP+
Specific activity: 73 µmol/min/mg
Subunits: tetramer (4 * 41000, SDS-PAGE)
Molecular weight: 41000 Da (4 * 41000, SDS-PAGE); 156000 Da (sedimentation equilibrium, meniscus depletion technique)
Purification: using protamine sulfate treatment, ammonium sulfate precipitation, chromatography on DEAE-Sephadex A-50 column, Bio-Gel hydroxylapatite phosphate column, Bio-Gel hydroxylapatite sulfate column, acid treatment and column chromatography on Sephadex G-200

Biellmann, J.F.; Eid, P.; Hirth, C.; Jörnvall, H. Aspartate-beta-semialdehyde dehydrogenase from Escherichia coli. Purification and general properties (1980), Eur. J. Biochem., 104, 53-58.
Organisms: Escherichia coli
Protein: mutant derepressed for aspartate-beta-semialdehyde dehydrogenase biosynthesis
Natural substrates and products: L-4-aspartyl phosphate + NADPH -> L-aspartate 4-semialdehyde + phosphate + NADP+ (enzyme in pathway from L-aspartic acid to L-lysine, L-methionine, L-threonine and L-isoleucine)
Substrates and products: L-aspartate 4-semialdehyde + phosphate + NADP+ -> L-4-aspartyl phosphate + NADPH
Cofactors: NADP+; NADPH (L-aspartate 4-semialdehyde dehydrogenase transfers the pro-S hydrogen from NADPH)
Specific activity: 100-110 µmol/min/mg; 105 µmol/min/mg
Subunits: dimer (2 * 38000, SDS-PAGE)
Molecular weight: 38000 Da (2 * 38000, SDS-PAGE); 77500 Da (ultracentrifugation)
Storage: -20°C, 10 mM potassium phosphate, pH 7.2, 0.1 mM EDTA, 1 mM dithioerythritol, 50% glycerol, 2 months; 4°C, 10 mM potassium phosphate, pH 7.2, 0.1 mM EDTA, 1 mM dithioerythritol, several days
Purification: using column chromatography on DEAE-cellulose, DEAE-Sephadex A-50, hydroxylapatite, ultrogel ACA-44 and Sepharose C3

Bielmann, J.F.; Eid, P.; Hirth, C. Affinity labeling of the Escherichia coli aspartate-beta-semialdehyde dehydrogenase with an alkylating coenzyme analogue. Half-site reactivity and competition with the substrate alkylating analogue (1980), Eur. J. Biochem., 104, 65-69.
Organisms: Escherichia coli
Substrates and products: L-aspartate 4-semialdehyde + phosphate + NADP+ -> L-4-aspartyl phosphate + NADPH
Inhibitors (-): 3-Chloroacetylpyridine-adenine dinucleotide phosphate (NADP+ and NADPH protect)
Ki: 0.04 mM for 3-Chloroacetylpyridine-adenine dinucleotide phosphate (competitive inhibitor with respect to NADP+)

Biellmann, J.F.; Eid, P.; Hirth, C.; Jörnvall, H. Aspartate-beta-semialdehyde dehydrogenase from Escherichia coli. Affinity labeling with the substrate analogue L-2-amino-4-oxo-5-chloropentanoic acid: an example of half-site reactivity (1980), Eur. J. Biochem., 104, 59-64.
Organisms: Escherichia coli
Substrates and products: L-aspartate 4-semialdehyde + phosphate + NADP+ -> L-4-aspartyl phosphate + NADPH
Inhibitors (-): L-2-Amino-4-oxo-5-chloropentanoic acid (L-aspartate 4-semialdehyde protects the enzyme against inactivation, both NADP+ and NADPH decrease the rate of inactivation)

Jenkins, M.B.; Garner, H.R. Studies of a homoserineless bradytroph of Neurospora crassa: demonstration of an altered aspartate beta-semialdehyde dehydrogenase (1967), Biochim. Biophys. Acta, 141, 287-295.
Organisms: Neurospora crassa
Protein: wild type strain G165-3A and mutant strain G184-1A
Substrates and products: L-aspartate 4-semialdehyde + phosphate + NADP+ -> L-4-aspartyl phosphate + NADPH
KM: 0.02 mM for NADPH (mutant); 0.025 mM for NADPH (wild type)
pH optimum: 7.4-7.8 (mutant); 8 (wild type)
pH range: 6.5-9 (pH 6.5: about 45% of activity maximum, mutant, about 8% of activity maximum, wild type, pH 9.0: about 55% of activity maximum, mutant, about 30% of activity maximum, wild type)
Temperature optimum: 19 °C (mutant); 28 °C (above 28°C, wild type)
Thermal stability: 50 °C (3 min, 50% loss of activity, mutant, 5 min, no loss of activity, wild type); 65 °C (30 min, wild type, stable)

Surdin, Y. Semi-aldehyde aspartic dehydrogenase of Saccharomyces cerevisiae: properties and regulation (1967), Eur. J. Biochem., 2, 341-348.
Organisms: Saccharomyces cerevisiae
Natural substrates and products: L-4-aspartyl phosphate + NADPH -> L-aspartate 4-semialdehyde + phosphate + NADP+ (synthesis of threonine); L-4-aspartyl phosphate + NADPH -> L-aspartate 4-semialdehyde + phosphate + NADP+ (synthesis of methionine)
Substrates and products: L-aspartate 4-semialdehyde + phosphate + NADP+ <=> L-4-aspartyl phosphate + NADPH
Cofactors: NADP+; NADPH
Activators (+): H2CO3 (enhances activity 4 or 5 times in both directions)
Inhibitors (-): cysteine (in the reverse reaction); homocysteine (in the reverse reaction); L-methionine; L-threonine; no feed-back inhibition by threonine or methionine
Ki: 10 mM for homocysteine
KM: 1.4 mM for phosphate
Molecular weight: 140000 Da (gel filtration)
pH optimum: 8.5 (in both directions)
Purification: using ammonium sulfate precipitation and column chromatography on Sephadex G-200, DEAE-cellulose and hydroxylapatite

Black, S.; Wright, N.G. Aspartic beta-semialdehyde dehydrogenase and aspartic beta-semialdehyde (1955), J. Biol. Chem., 213, 39-50.
Organisms: Saccharomyces cerevisiae
Natural substrates and products: L-4-aspartyl phosphate + NADPH -> L-aspartate 4-semialdehyde + phosphate + NADP+
Substrates and products: L-aspartate 4-semialdehyde + phosphate + NADP+ <=> L-4-aspartyl phosphate + NADPH; when arsenate is substituted for phosphate the rates are about one-half those with corresponding phosphate concentrations
Cofactors: NADP+
Inhibitors (-): iodoacetate (inhibition of arsenolysis, inhibition of the reduction of beta-aspartyl phosphate)
KM: 0.036 mM for NADP+; 0.083 mM for NADPH; 0.16 mM for L-4-aspartyl phosphate; 2.6 mM for L-aspartate 4-semialdehyde
pH optimum: 8 (L-aspartyl phosphate + NADPH); 8-9 (L-aspartate 4-semialdehyde + arsenate); 9 (L-aspartate 4-semialdehyde + PO43-)
pH range: 8.4-9.5 (at pH 8.4 and pH 9.5: 50% of maximal activity, L-aspartate 4-semialdehyde + phosphate)
Purification: using heat treatment, acid precipitation, protamine sulfate treatment and ammonium sulfate precipitation

Thomas, D.; Surdin-Kerjan, Y. Structure of the HOM2 gene of Saccharomyces cerevisiae and regulation of its expression (1989), Mol. Gen. Genet., 217, 149-154.
Organisms: Saccharomyces cerevisiae
Natural substrates and products: L-4-aspartyl phosphate + NADPH -> L-aspartate 4-semialdehyde + phosphate + NADP+ (synthesis of threonine); L-4-aspartyl phosphate + NADPH -> L-aspartate 4-semialdehyde + phosphate + NADP+ (synthesis of methionine)
Substrates and products: L-aspartate 4-semialdehyde + phosphate + NADP+ -> L-4-aspartyl phosphate + NADPH
Cofactors: NADPH
Subunits: tetramer (4 * 39530, nucleotide sequence analysis of the HOM2 region)
Molecular weight: 39530 Da (4 * 39530, nucleotide sequence analysis of the HOM2 region)
Cloning: HOM2 gene encodes aspartic semialdehyde dehydrogenase

Jagusztyn, E.K.; Malaszewska-Keough, A.; Kauc, B. Cloning and expression of Thiobacillus versutus aspartate-semialdehyde gene in Escherichia coli (1989), FEMS Microbiol. Lett., 59, 21-26.
Organisms: Paracoccus versutus
Substrates and products: L-aspartate 4-semialdehyde + phosphate + NADP+ -> L-4-aspartyl phosphate + NADPH
Subunits: dimer (2 * 44000, SDS-PAGE)
Molecular weight: 44000 Da (2 * 44000, SDS-PAGE)
Cloning: expressed in Escherichia coli

Preiss, J.; Mazelis, M.; Greenberg, E. Cloning of the aspartate-beta-semialdehyde dehydrogenase structural gene from Escherichia coli K12 (1982), Curr. Microbiol., 7, 263-268.
Organisms: Escherichia coli
Protein: K-12
Substrates and products: L-aspartate 4-semialdehyde + phosphate + NADP+ -> L-4-aspartyl phosphate + NADPH
Cofactors: NADP+
KM: 0.2 mM for L-aspartate 4-semialdehyde
Specific activity: 0.002 µmol/min/mg (K12 6201 strain, enriched media plus diaminopimelic acid); 0.12 µmol/min/mg (B AC70R1 strain, enriched media); 0.4 µmol/min/mg (K12 23631 strain, minimal media plus N-formyllysine); 0.94 µmol/min/mg (B AC70R1 strain, minimal media); 1.8 µmol/min/mg (K12 6201/PoP126 strain, enriched media plus ampicillin); 2.7 µmol/min/mg (B AC70R1/PoP12 strain, enriched media plus tetracycline); 5.3 µmol/min/mg (B AC70R1/PoP12 strain, minimal media plus tetracycline); 26 µmol/min/mg (K12 23631/pOP12 strain, minimal media plus N-formyllysine and tetracycline); 145 µmol/min/mg (K12 23631/pOP12, after three times purification of the enzyme)
Subunits: dimer (2 * 40000)
Molecular weight: 40000 Da (2 * 40000); 77000 Da (sucrose density gradient centrifugation)
Purification: using heat treatment, column chromatography on DEAE-cellulose, ammonium sulfate precipitation and column chromatography on Sephadex G-200

Jagusztyn-Krynicka, E.K.; Smorawinska, M.; Curtiss III, R. Expression of Streptococcus mutans aspartate-semialdehyde dehydrogenase gene cloned into plasmid pBR322 (1982), J. Gen. Microbiol., 128, 1135-1145.
Organisms: Streptococcus mutans
Substrates and products: L-aspartate 4-semialdehyde + phosphate + NADP+ -> L-4-aspartyl phosphate + NADPH
Subunits: x * 45000, SDS-PAGE
Molecular weight: 45000 Da (x * 45000, SDS-PAGE)
Cloning: expressed in Escherichia coli

Cremer, J.; Treptow, C.; Eggeling, L.; Sahm, H. Regulation of enzymes of lysine biosynthesis in Corynebacterium glutamicum (1988), J. Gen. Microbiol., 134, 3221-3229.
Organisms: Corynebacterium glutamicum
Substrates and products: L-aspartate 4-semialdehyde + phosphate + NADP+ -> L-4-aspartyl phosphate + NADPH
Cofactors: NADP+
Inhibitors (-): L-isoleucine (inhibits, when added to a final concentration of 10 mM in the assay system produces a decrease of 0.003 units in specific activity); L-leucine (inhibits, when added to a final concentration of 10 mM in the assay system produces a decrease of 0.004 units in specific activity); L-lysine (enzyme assayed in the reverse reaction at pH 10); L-methionine (inhibits, when added to a final concentration of 10 mM in the assay system produces a decrease of 0.004 units in specific activity); L-threonine (enzyme assayed in the reverse reaction at pH 10)
Specific activity: 0.01 µmol/min/mg (grown in minimal medium or in minimal medium plus lysine, methionine and threonine); 0.012 µmol/min/mg (grown in minimal medium plus isoleucine); 0.013 µmol/min/mg (grown in minimal medium plus lysine or in minimal medium plus threonine); 0.015 µmol/min/mg (grown in minimal medium plus leucine or in minimal medium plus methionine); 0.02 µmol/min/mg (grown in complex medium)

Bartlett, A.T.M.; White, P.J. Regulation of the enzymes of lysine biosynthesis in Bacillus sphaericus NCTC 9602 during vegetative growth (1986), J. Gen. Microbiol., 132, 3169-3177.
Organisms: Lysinibacillus sphaericus
Substrates and products: L-aspartate 4-semialdehyde + phosphate + NADP+ -> L-4-aspartyl phosphate + NADPH
Inhibitors (-): L-lysine (slightly represses the enzyme)
Specific activity: 0.04 µmol/min/mg (assay system plus lysine or assays system plus lysine, threonine and methionine); 0.043 µmol/min/mg (no addition to the assay system or assay system plus methionine); 0.048 µmol/min/mg (assay system plus threonine)

Chatterjee, M.; Chatterjee, S.P.; White, P.J. The mechanism of threonine inhibition of growth and lysine production of Micrococcus luteus 236b (1981), FEMS Microbiol. Lett., 12, 163-166.
Organisms: Micrococcus luteus
Substrates and products: L-aspartate 4-semialdehyde + phosphate + NADP+ -> L-4-aspartyl phosphate + NADPH
Cofactors: NADP+
Inhibitors (-): L-threonine (represses the enzyme considerably)

Holland, M.J.; Westhead, E.W. Chemical reactivity at the catalytic sites of aspartic -semialdehyde dehydrogenase and glyceraldehyde-3-phosphate dehydrogenase (1973), Biochemistry, 12, 2276-2281.
Organisms: Saccharomyces cerevisiae
Substrates and products: L-aspartate 4-semialdehyde + phosphate + NADP+ -> L-4-aspartyl phosphate + NADPH
Inhibitors (-): iodoacetamide (at 0.1 mM: 45.4% inactivation in the absence of NADP+, 22% inactivation in the presence of 1 mM NADP+); iodoacetate (at 1 mM: completely inhibits in the absence or presence of NADP+, at 0.1 mM: 3% inactivation in the absence of NADP+, 50% inactivation in the presence of 1 mM NADP+); N-ethylmaleimide (only 1 mol per subunit causes complete inactivation, at 0.1 mM: 91% inactivation in the absence of NADP+, 12% inactivation in the presence of 1 mM NADP+)

Holland, M.J.; Westhead, E.W. Adenosine 5-triphosphate induced cold inactivation of yeast aspartic -semialdehyde dehydrogenase (1973), Biochemistry, 12, 2270-2275.
Organisms: Saccharomyces cerevisiae
Substrates and products: L-aspartate 4-semialdehyde + phosphate + NADP+ -> L-4-aspartyl phosphate + NADPH
Inhibitors (-): adenosine 5'-triphosphate (causes a time-dependent inactivation at a concentration of 3.5 mM, 0°C, pH 6.5 and 2 mM dithiothreitol, inactivation can be completely reversed by warming the reaction mixture to 25°C, 50% inactivation occurs at a concentration of 2.5 mM, NADH protects); NADPH-Tris-chloride buffer (promotes a weak inactivation at 0°C, NADH protects); potassium phosphate (at a concentration of 10 mM promotes 60% inactivation at 0°C in the presence of 10 mM ATP, at a concentration of 100 mM promotes 61% inactivation in the presence of 10 mM ATP and 32% inactivation in the absence of ATP, NADH protects); Tris salts (100 mM promotes 60.5% inactivation in the presence of 10 mM ATP and 17% inactivation in the absence of ATP)
Stability: adenosine 5'-triphosphate, time dependent inactivation at 0°C

Hadfield, A.; Kryger, G.; Ouyang, J.; Petsko, G.A.; Ringe, D.; Viola, R. Structure of aspartate-beta-semialdehyde dehydrogenase from Escherichia coli, a key enzyme in the aspartate family of amino acid biosynthesis (1999), J. Mol. Biol., 289, 991-1002.
Organisms: Escherichia coli
Protein: asd (P0A9Q9)
Natural substrates and products: L-4-aspartyl phosphate + NADPH -> L-aspartate 4-semialdehyde + phosphate + NADP+
Substrates and products: L-aspartate 4-semialdehyde + phosphate + NADP+ <=> L-4-aspartyl phosphate + NADPH
Cofactors: NADP+; NADPH
Subunits: dimer; the asymmetric unit contains three subunits: one complete dimer and a monomer which comes from a dimer lying along the crystallographic 2fold axis
Crystal structure: using the hanging drop method

Kish, M.M.; Viola, R.E. Oxyanion specificity of L-Aspartate-beta-semialdehyde dehydrogenase (1999), Inorg. Chem., 38, 818-820.
Organisms: Escherichia coli
Natural substrates and products: L-4-aspartyl phosphate + NADPH -> L-aspartate 4-semialdehyde + phosphate + NADP+
Substrates and products: L-aspartate 4-semialdehyde + arsenate + NADP+ <=> ?; L-aspartate 4-semialdehyde + phosphate + NADP+ <=> L-4-aspartyl phosphate + NADPH; L-aspartate 4-semialdehyde + vanadate + NADP+ <=> ?; the putative phosphate side contains arginine and a lysine that can provide electrostratic attraction to bind an oxyanion; the kinetic parameters with arsenate are comparable to those of phosphate, vanadate is an excellent substrate for the enzyme
Cofactors: NADP+; NADPH
Inhibitors (-): Periodate; perrhenate (very weak inhibitor); phosphonate (weak inhibitor); tellurate; tungstate
Ki: 0.22 mM for Periodate; 11 mM for tellurate; 17 mM for phosphonate; 26 mM for tungstate; 140 mM for perrhenate
KM: 0.14 mM for vanadate; 1.6 mM for arsenate; 2.9 mM for phosphate

Zhang, W.W.; Jiang, W.H.; Zhao, G.P.; Yang, Y.L.; Chiao, J.S. Expression in Escherichia coli, purification and kinetic analysis of the aspartokinase and aspartate semialdehyde dehydrogenase from the rifamycin SV-producing Amycolatopsis mediterranei U32 (2000), Appl. Microbiol. Biotechnol., 54, 52-58.
Organisms: Amycolatopsis mediterranei U32
Substrates and products: L-aspartate 4-semialdehyde + phosphate + NADP+ -> L-4-aspartyl phosphate + NADPH
Cofactors: NADP+
Inhibitors (-): L-isoleucine (at 1 mM: 18% repression of enzyme synthesis, at 5 mM: 62% repression of enzyme synthesis); L-lysine (at 1 mM: 22% repression of the enzyme synthesis, at 5 mM: 44% repression of the enzyme synthesis, at 10 mM: 28% inhibition of the enzyme activity assayed in the reverse reaction); L-methionine (at 1 mM: 40% repression of the enzyme synthesis, at 5 mM: 62% repression of the enzyme synthesis); L-threonine (at 1 mM: 25% repression of the enzyme synthesis, at 5 mM: 43% repression of the enzyme synthesis, at 10 mM: 37% inhibition of the enzyme activity assayed in the reverse reaction)
KM: 0.73 mM for NADP+; 1.25 mM for L-aspartate 4-semialdehyde
Specific activity: 0.0029 µmol/min/mg (of the recombinant in the crude extracts of Escherichia coli)
Subunits: x * 37000, SDS-PAGE
Molecular weight: 37000 Da (x * 37000, SDS-PAGE)
Cloning: expressed in Escherichia coli

Moore, R.A.; Bocik, W.E.; Viola, R.E. Expression and purification of aspartate beta-semialdehyde dehydrogenase from infectious microorganisms (2002), Protein Expr. Purif., 25, 189-194.
Organisms: Haemophilus influenzae, Helicobacter pylori, Pseudomonas aeruginosa, Vibrio cholerae, Vibrio cholerae serotype O1
Protein: asd (O25801) [Helicobacter pylori]; asd (Q51344) [Pseudomonas aeruginosa]; asd2 (P23247) [Vibrio cholerae]
Natural substrates and products: L-4-aspartyl phosphate + NADPH -> L-aspartate 4-semialdehyde + phosphate + NADP+ [Haemophilus influenzae, Vibrio cholerae serotype O1, Pseudomonas aeruginosa, Helicobacter pylori]
Substrates and products: L-aspartate 4-semialdehyde + phosphate + NADP+ <=> L-4-aspartyl phosphate + NADPH [Haemophilus influenzae, Vibrio cholerae serotype O1, Pseudomonas aeruginosa, Helicobacter pylori]
Cofactors: NADP+ [Haemophilus influenzae, Vibrio cholerae serotype O1, Pseudomonas aeruginosa, Helicobacter pylori]
KM: 0.12 mM for L-aspartate 4-semialdehyde [Pseudomonas aeruginosa]; 0.13 mM for NADP+ [Pseudomonas aeruginosa]; 0.15 mM for NADP+ [Haemophilus influenzae]; 0.16 mM for L-aspartate 4-semialdehyde (gene II) [Vibrio cholerae serotype O1]; 0.19 mM for L-aspartate 4-semialdehyde (gene I) [Vibrio cholerae serotype O1]; 0.24 mM for L-aspartate 4-semialdehyde [Haemophilus influenzae]; 0.32 mM for NADP+ (gene I) [Vibrio cholerae serotype O1]; 0.36 mM for NADP+ (gene II) [Vibrio cholerae serotype O1]; 1.1 mM for phosphate (gene I) [Vibrio cholerae serotype O1]; 1.5 mM for phosphate [Pseudomonas aeruginosa]; 1.6 mM for phosphate [Haemophilus influenzae]; 22 mM for phosphate (gene II) [Vibrio cholerae serotype O1]
kcat: 58 s-1 for L-aspartate 4-semialdehyde (gene II) [Vibrio cholerae serotype O1]; 120 s-1 for L-aspartate 4-semialdehyde (gene I) [Vibrio cholerae serotype O1]; 160 s-1 for L-aspartate 4-semialdehyde [Pseudomonas aeruginosa]; 330 s-1 for L-aspartate 4-semialdehyde [Haemophilus influenzae]
Cloning: expressed as inclusion bodies with an N-terminal hexahistidine tag in pET28b vector or subcloned into pET41 vector with NdeI/SalI [Helicobacter pylori]; expressed in Escherichia coli [Haemophilus influenzae, Pseudomonas aeruginosa]; expressed in Escherichia coli, the genome contains two genes for the enzyme [Vibrio cholerae serotype O1]
Purification: using ammonium sulfate precipitation and column chromatography on Q Sepharose XL and Procion Red-A [Haemophilus influenzae]; using column chromatography on Q Sepharose XL and omega-aminohexyl-agarose for the purification of V. cholerae I and column chromatography on Q Sepharose XL for the purification of V. cholerae II [Vibrio cholerae serotype O1]; using column chromatography on Q Sepharose XL and phenyl-Sepharose [Pseudomonas aeruginosa]

Paris, S.; Wessel, P.M.; Dumas, R. Overproduction, purification, and characterization of recombinant aspartate semialdehyde dehydrogenase from Arabidopsis thaliana (2002), Protein Expr. Purif., 24, 99-104.
Organisms: Arabidopsis thaliana
Protein: ASDH (Q9FVC4)
Natural substrates and products: L-4-aspartyl phosphate + NADPH -> L-aspartate 4-semialdehyde + phosphate + NADP+
Substrates and products: L-4-aspartyl phosphate + NADPH + H+ <=> L-aspartate 4-semialdehyde + phosphate + NADP+; L-aspartate 4-semialdehyde + phosphate + NADP+ <=> L-4-aspartyl phosphate + NADPH
Cofactors: NADPH
KM: 0.0929 mM for NADPH (at 0.15 mM aspartyl phosphate)
kcat: 15.6 s-1 for L-4-aspartyl phosphate
Specific activity: 26 µmol/min/mg
Subunits: dimer (2 * 36000, SDS-PAGE)
Molecular weight: 36000 Da (2 * 36000, SDS-PAGE)
Storage: -80°C, no noticeable loss of activity
Cloning: cloning and recombinant protein overproduction with Escherichia coli
Purification: using anionic exchange chromatography on DEAE EMD 650 column and Q-Sepharose column

Blanco, J.; Moore, R.A.; Faehnle, C.R.; Coe, D.M.; Viola, R.E. The role of substrate-binding groups in the mechanism of aspartate-beta-semialdehyde dehydrogenase (2004), Acta Crystallogr. Sect. D, 60, 1388-1395.
Organisms: Haemophilus influenzae
Protein: gene asd
Reaction and mechanism: L-aspartate 4-semialdehyde + phosphate + NADP+ = L-4-aspartyl phosphate + NADPH + H+ (catalytic mechanism, role of substrate binding groups, residues Arg270, Glu243, Arg103, and Lys246 are involved)
Natural substrates and products: L-aspartate-4-semialdehyde + phosphate + NADP+ <=> L-4-aspartyl phosphate + NADPH (reductive dephosphorylation in the aspartate biosynthetic pathway, aspartate-beta-semialdehydr is the key intermediate in biosynthesis of diaminopimelic acid)
Substrates and products: L-aspartate-4-semialdehyde + phosphate + NADP+ <=> L-4-aspartyl phosphate + NADPH (formation of an acyl-enzyme intermediate)
Cofactors: NADP+; NADPH
KM: 0.03 mM for L-aspartate-4-semialdehyde (recombinant mutant R103L); 0.1 mM for L-aspartate-4-semialdehyde (recombinant mutant R103K and mutant K246L); 0.11 mM for NADP+ (recombinant mutant R103L); 0.17 mM for NADP+ (recombinant mutant R270K); 0.2 mM for NADP+ (recombinant wild-type enzyme); 0.2 mM for L-aspartate-4-semialdehyde (recombinant wild-type enzyme and mutant E243D); 0.4 mM for L-aspartate-4-semialdehyde (recombinant mutant R270K); 0.6 mM for NADP+ (recombinant mutant K246L); 0.7 mM for NADP+ (recombinant mutant R103K); 1 mM for phosphate (recombinant mutant K246L); 1.5 mM for phosphate (recombinant mutant E243D); 1.6 mM for phosphate (recombinant wild-type enzyme); 1.6 mM for NADP+ (recombinant mutant E243D); 1.9 mM for phosphate (recombinant mutant R270K); 36.6 mM for phosphate (recombinant mutant R103K); 240 mM for phosphate (recombinant mutant R103L)
kcat: 0.24 s-1 for L-aspartate-4-semialdehyde (recombinant mutant R103L); 0.4 s-1 for L-aspartate-4-semialdehyde (recombinant mutant R270K); 1.2 s-1 for L-aspartate-4-semialdehyde (recombinant mutant R103K); 4 s-1 for L-aspartate-4-semialdehyde (recombinant mutant E243D); 11 s-1 for L-aspartate-4-semialdehyde (recombinant mutant K246L); 330 s-1 for L-aspartate-4-semialdehyde (recombinant wild-type enzyme)
Variants: E243D (site-directed mutagenesis, unaltered Km for the substrates but 8fold increased Km for cofactor NADP+, active site structural alterations); K246R (site-directed mutagenesis, mutation of a putative phosphate binding residue, unaltered substrate Km, active site structural alterations); R103K (site-directed mutagenesis, adversely affected interaction between enzyme and phosphate, active site structural alterations); R103L (site-directed mutagenesis, altered interaction between enzyme and phosphate, active site structural alterations); R270K (site-directed mutagenesis, active site mutant, unaltered substrate Km, active site structural alterations)
Thermal stability: stability of recombinant wild-type and mutant enzymes, oveview
Crystal structure: 10 mg/ml purified recombinant wild-type and mutant enzymes free or in complex with the substrates, protein in 10 mM HEPES, pH 7.0, 1 mM EDTA, 1 mM DTT, by hanging drop vapour diffusion, 20°C, mixed with equal volume of precipitant solution containing 22-24% PEG 3350, and 0.2 M ammonium acetate, crystals are soaked for 1 h in a solution containing 2 mM aspartate-beta-semialdehyde or 100 mM phosphate, 26% PEG 3350, 0.2 M ammonium acetate, 0.1 M Tris-HCl, pH 8.5, and 20% glycerol, X-ray diffraction structure determination and analysis at about 2.0 A resolution
Cloning: expression of wild-type and mutant enzymes
Names used: ASADH; aspartate-beta-semialdehyde dehydrogenase

Blanco, J.; Moore, R.A.; Faehnle, C.R.; Viola, R.E. Critical catalytic functional groups in the mechanism of aspartate-beta-semialdehyde dehydrogenase (2004), Acta Crystallogr. Sect. D, 60, 1808-1815.
Organisms: Haemophilus influenzae
Protein: asd (P44801) (gene asd)
Reaction and mechanism: L-aspartate 4-semialdehyde + phosphate + NADP+ = L-4-aspartyl phosphate + NADPH + H+ (catalytic mechanism, function of the catalytic nucleophile Cys136 and the acid-base catalytic His277, the latter is also stabilizing the hemithioacetal intermediate)
Natural substrates and products: L-aspartate-4-semialdehyde + phosphate + NADP+ <=> L-4-aspartyl phosphate + NADPH (reductive dephosphorylation in the aspartate biosynthetic pathway)
Substrates and products: L-aspartate-4-semialdehyde + cacodylate + NADP+ <=> L-4-aspartyl cacodylate + NADPH (10% of the activity with phosphate); L-aspartate-4-semialdehyde + phosphate + NADP+ <=> L-4-aspartyl phosphate + NADPH (formation of an acyl-enzyme intermediate)
Cofactors: NADP+; NADPH
KM: 0.2 mM for NADP+ (recombinant wild-type enzyme, pH 9.0, 30°C); 0.2 mM for L-aspartate-4-semialdehyde (recombinant wild-type enzyme, pH 9.0, 30°C); 0.5 mM for L-aspartate-4-semialdehyde (recombinant mutant H277N, pH 9.0, 30°C); 1.1 mM for NADP+ (recombinant mutant H277N, pH 9.0, 30°C); 1.6 mM for phosphate (recombinant wild-type enzyme, pH 9.0, 30°C); 2.7 mM for phosphate (recombinant mutant H277N, pH 9.0, 30°C); 140 mM for cacodylate (recombinant wild-type enzyme, pH 9.0, 30°C)
kcat: 3.2 s-1 for NADP+ (recombinant mutant H277N, pH 9.0, 30°C); 3.2 s-1 for phosphate (recombinant mutant H277N, pH 9.0, 30°C); 3.2 s-1 for L-aspartate-4-semialdehyde (recombinant mutant H277N, pH 9.0, 30°C); 330 s-1 for NADP+ (recombinant wild-type enzyme, pH 9.0, 30°C); 330 s-1 for phosphate (recombinant wild-type enzyme, pH 9.0, 30°C); 330 s-1 for L-aspartate-4-semialdehyde (recombinant wild-type enzyme, pH 9.0, 30°C)
Variants: C136S (site-directed mutagenesis, active site mutant is nearly inactive due to decrease in nuleophilicity, and also by a change in the orientation of the histidine imidazole ring); H277N (site-directed mutagenesis, active site mutant shows 100fold decreased catalytic efficiency compared to the wild-type enzyme, shift in the position of the bound reaction intermediate)
pH optimum: 9 (assay at)
Temperature optimum: 30 °C (assay at)
Crystal structure: 15 mg/ml purified recombinant wild-type enzyme in 10 mM HEPES, pH 7.0, 1 mM EDTA, and 1 mM DTT, enzyme is free or complexed with substrates phosphate and/or asparate-beta-semialdehyde, hanging drop vapour diffusion method, 20°C, against an equal volume of precipitant solution containing 24-28% PEG 3350, 0.2 M ammonium acetate, and 0.1 M Tris-HCl, pH 8.5, soaking of crystals before harvest in 100 mM phosphate and 2 mM aspartate-beta-semialdehyde, crystallization of mutant H277N in 10 mM HEPES, pH 7.0, 1 mM EDTA, and 1 mM DTT, by addition of precipitant solution containing 5 mM NADP+ and 5 mM inhibitor S-methyl-L-cysteine sulfoxide, 22% PEG 3350, 0.2 M ammonium acetate and 0.1 M sodium cacodylate, pH 6.5, X-ray diffraction structure determination and analysis at about 2.0 A resolution
Names used: aspartate-beta-semialdehyde dehydrogenase; hiASADH